3,8-divinyl-chlorophyllide a biosynthesis I (aerobic, light-dependent)

Organisms with evidence: Escherichia coli str. K-12 substr. MG1655, Homo sapiens, Nicotiana tabacum, Mus musculus, Bacillus subtilis subsp. subtilis str. 168, Cereibacter sphaeroides, Glycine max, Arabidopsis thaliana, Synechocystis sp. PCC 6803, Chlamydomonas reinhardtii, Rubrivivax gelatinosus
Source: MetaCyc

Reactions in order:
1. uroporphyrinogen-III + 4 H+ => coproporphyrinogen III + 4 CO2 (EC 4.1.1.37; UROGENDECARBOX-RXN)
   enzyme: uroporphyrinogen decarboxylase [Escherichia coli], encoded by hemE (b3997); located in cytosol
   enzyme: uroporphyrinogen decarboxylase [Homo sapiens], encoded by UROD (P06132)
   enzyme: uroporphyrinogen decarboxylase, gene not recorded; inhibited by N-ethylmaleimide, coproporphyrin I, uroporphyrin III, Cu2+, uroporphyrin I, Hg2+, porphobilinogen, phenylglyoxal, coproporphyrin III, iodoacetamide, haematoporphyrin IX
   enzyme: uroporphyrinogen decarboxylase [Nicotiana tabacum], encoded by UROD (Q42967); located in chloroplast stroma
   enzyme: uroporphyrinogen-III decarboxylase [Mus musculus], encoded by Urod (P70697)
   enzyme: uroporphyrinogen III decarboxylase [Bacillus subtilis], encoded by hemE (BSU10120); located in cytosol
   enzyme: uroporphyrinogen decarboxylase [Cereibacter sphaeroides], encoded by hemE
2. coproporphyrinogen III + oxygen + 2 H+ => protoporphyrinogen IX + 2 CO2 + 2 H2O (EC 1.3.3.3; RXN0-1461)
   enzyme: coproporphyrinogen III oxidase [Escherichia coli], encoded by hemF (b2436); cofactors: Mn2+; inhibited by protoporphyrin IX; located in cytosol
   enzyme: coproporphyrinogen III oxidase [Glycine max], encoded by CPO (P35055)
   enzyme: coproporphyrinogen III oxidase, gene not recorded
   enzyme: coproporphyrinogen III oxidase [Arabidopsis thaliana], encoded by HEMF1 (At1g03475); located in plastid
   enzyme: coproporphyrinogen-III oxidase [Homo sapiens], encoded by CPOX (P36551); located in mitochondrion
   enzyme: coproporphyrinogen III oxidase [Cereibacter sphaeroides], encoded by hemF; located in cytosol
3. protoporphyrinogen IX + 3 oxygen => protoporphyrin IX + 3 hydrogen peroxide (EC 1.3.3.4; PROTOPORGENOXI-RXN)
   enzyme: protoporphyrinogen IX oxidase [Nicotiana tabacum], encoded by PPXII (O24164); inhibited by acifluorfen; located in mitochondrion
   enzyme: protoporphyrinogen oxidase [Synechocystis sp. PCC 6803], encoded by hemJ (slr1790)
   enzyme: protoporphyrinogen oxidase [Homo sapiens], encoded by PPOX (P50336); cofactors: FAD; inhibited by acifluorfen; located in mitochondrion
   enzyme: protoporphyrinogen oxidase [Arabidopsis thaliana], encoded by PPOX (At4g01690); inhibited by acifluorfen
   enzyme: protoporphyrinogen oxidase [Escherichia coli], encoded by hemG (b3850); located in cytosol, membrane
4. ATP + protoporphyrin IX + Mg2+ + H2O => 3 H+ + Mg-protoporphyrin + phosphate + ADP (EC 6.6.1.1; RXN1F-20)
   enzyme: magnesium chelatase [Cereibacter sphaeroides], encoded by bchI (RHOS4_18780) + bchD (RHOS4_18790) + bchH (RHOS4_18920)
   enzyme: magnesium chelatase [Nicotiana tabacum], encoded by CHLD (O24133) + CHLH (O22434) + CHLI (O22436); inhibited by ATP
   enzyme: magnesium chelatase [Arabidopsis thaliana], encoded by GUN5 (At5g13630) + CHLD (At1g08520) + CH42 (At4g18480); located in chloroplast
5. S-adenosyl-L-methionine + Mg-protoporphyrin => S-adenosyl-L-homocysteine + magnesium-protoporphyrin IX 13-monomethyl ester (EC 2.1.1.11; RXN-MG-PROTOPORPHYRIN-METHYLESTER-SYN)
   enzyme: magnesium protoporphyrin IX methyltransferase [Cereibacter sphaeroides], encoded by bchM (Q59780)
   enzyme: S-adenosyl-L-methionine:Mg-protoporphyrin IX methyltransferase [Chlamydomonas reinhardtii], encoded by CHLM (A8JGJ6); located in chloroplast
   enzyme: magnesium protoporphyrin IX methyltransferase [Arabidopsis thaliana], encoded by CHLM (At4g25080); located in thylakoid membrane, chloroplast membrane
6. magnesium-protoporphyrin IX 13-monomethyl ester + oxygen + NADPH + H+ => 131-hydroxy-magnesium-protoporphyrin IX 13-monomethyl ester + NADP+ + H2O (EC 1.14.13.81; RXN-5282)
   enzyme: magnesium-protoporphyrin-IX 13-monomethyl ester,NADPH:oxygen oxidoreductase (hydroxylating) [Arabidopsis thaliana], encoded by CHL27 (At3g56940); located in thylakoid membrane, chloroplast inner membrane
   enzyme: magnesium-protoporphyrin-IX 13-monomethyl ester,NADPH:oxygen monooxygenase [Synechocystis sp. PCC 6803], encoded by slr1780 + cycI (sll1214), slr1780 + acsF2 (sll1874)
   enzyme: magnesium-protoporphyrin-IX 13-monomethyl ester,NADPH:oxygen monooxygenase [Rubrivivax gelatinosus], encoded by acsF (P0DJN9); cofactors: binuclear non-heme iron cluster
7. 131-hydroxy-magnesium-protoporphyrin IX 13-monomethyl ester + NADPH + H+ + oxygen => 131-oxo-magnesium-protoporphyrin IX 13-monomethyl ester + NADP+ + 2 H2O (EC 1.14.13.81; RXN-5283)
   enzyme: 131-hydroxy-magnesium-protoporphyrin IX 13-monomethyl ester 13-dehydrogenase [Synechocystis sp. PCC 6803], encoded by slr1780 + acsF2 (sll1874), slr1780 + cycI (sll1214)
   enzyme: 131-hydroxy-magnesium-protoporphyrin IX 13-monomethyl ester,NADPH:oxygen oxidoreductase (hydroxylating) [Arabidopsis thaliana], encoded by CHL27 (At3g56940); located in thylakoid membrane, chloroplast inner membrane
   enzyme: 131-hydroxy-magnesium-protoporphyrin IX 13-monomethyl ester dehydrogenase [Rubrivivax gelatinosus], encoded by acsF (P0DJN9)
8. 131-oxo-magnesium-protoporphyrin IX 13-monomethyl ester + oxygen + NADPH => 3,8-divinyl protochlorophyllide a + NADP+ + 2 H2O (EC 1.14.13.81; RXN-5284)
   enzyme: 131-oxo-magnesium-protoporphyrin IX 13-monomethyl ester dehydrogenase [Rubrivivax gelatinosus], encoded by acsF (P0DJN9)
   enzyme: 131-oxo-magnesium-protoporphyrin IX 13-monomethyl ester dehydrogenase [Synechocystis sp. PCC 6803], encoded by slr1780 + cycI (sll1214), slr1780 + acsF2 (sll1874)
   enzyme: 131-oxo-magnesium-protoporphyrin IX 13-monomethyl ester,NADPH:oxygen oxidoreductase (hydroxylating) [Arabidopsis thaliana], encoded by CHL27 (At3g56940); located in thylakoid membrane, chloroplast inner membrane
9. 3,8-divinyl protochlorophyllide a + NADPH + H+ + hν => NADP+ + 3,8-divinyl chlorophyllide a (EC 1.3.1.33; RXN-5285)
   enzyme: 3,8-divinyl-protochlorophyllide oxidoreductase, gene not recorded (protein protochlorophyllide oxidoreductase B)
   enzyme: 3,8-divinyl-protochlorophyllide oxidoreductase [Arabidopsis thaliana], encoded by PORC (At1g03630), PORA, PORB

Genes (29): hemE, UROD, Urod, hemF, CPO, HEMF1, CPOX, PPXII, hemJ, PPOX, hemG, bchI, bchD, bchH, CHLD, CHLH, CHLI, GUN5, CH42, bchM, CHLM, CHL27, slr1780, cycI, acsF, acsF2, PORC, PORA, PORB

Identifier: CHLOROPHYLL-SYN
Synonyms: light-dependent aerobic 3,8-divinyl-chlorophyllide a biosynthesis I
Pathway class: Chlorophyllide a Biosynthesis
Linked pathways: chlorophyllide a -> chlorophyll a biosynthesis I; uroporphyrinogen-III -> tetrapyrrole biosynthesis I (from glutamate)
Expected taxonomic range: Rhodophyta; Euglenozoa; Bacteria; Viridiplantae
Key reactions: magnesium protoporphyrin IX monomethyl ester cyclase; 3,8-divinyl-protochlorophyllide oxidoreductase
